Regulon: YjiR regulon
Species: Pseudomonas fluorescens Pf-5
Database: RegPrecise 3
Regulator family: GntR/MocR
Regulator locus tag: PFL_6043
Regulog: YjiR - Pseudomonadaceae
Regulator type: Transcription factor
Size: 1 genes in 1 operons
Method: comparative genomics reconstruction; positions are relative to the first gene's start codon

Regulated operons:
- yjiS. Site: TACAGAT-(17)-TTCAGCA-(13)-AACTGTA-(23)-GTCTGTA at -146 (score 15.1). Genes: yjiS (PFL_6042): putative cytoplasmic protein of unknown function DUF1127.
